Dhrs7b (MGI:MGI:2384931)
Organism: Mus musculus
Type: Gene Ontology causal activity model

Annotated activities:
- Dhrs7b has DNA-binding transcription factor binding [PMID 28930673]
- Dhrs7b acts causally upstream of or within brown fat cell differentiation [PMID 28930673]
- Dhrs7b acts causally upstream of or within phosphatidylcholine biosynthetic process (occurs in nucleus) [PMID 28930673]
- Dhrs7b acts causally upstream of or within adipose tissue development [PMID 28930673]
- Dhrs7b acts causally upstream of or within negative regulation of protein binding [PMID 28930673]
- Dhrs7b acts causally upstream of or within regulation of gene expression (input Ppargc1a; input Ucp1; input Prdm16) [PMID 28930673]
- Dhrs7b acts causally upstream of or within regulation of cold-induced thermogenesis [PMID 28930673]
- Dhrs7b acts causally upstream of or within regulation of DNA-templated transcription [PMID 28930673]
- Dhrs7b has protein binding; occurs in adipocyte [PMID 28930673]
- Dhrs7b has protein binding [PMID 28930673]
- Dhrs7b has transcription corepressor activity [PMID 28930673]
Other statements:
- Dhrs7b (located in membrane) [PMID 28930673]
- Dhrs7b (located in nucleus) [PMID 28930673]
- Dhrs7b (located in peroxisome) [PMID 28930673]
- Dhrs7b (part of transcription regulator complex) [PMID 28930673]